MNXR184407: reaction in the MetaNetX namespace

Reaction: Reduced-flavodoxins + 2 ATP + [4Fe-4S](2+) cluster + 2 H2O = [4Fe-4S](1+) cluster + 2 ADP + FMNH(.) + 2 phosphate
Not balanced or not checked.
Compounds:
- Reduced-flavodoxins (MNXM1107626; seedM:cpd28083)
- ATP (MNXM3; chebi:30616), C10H12N5O13P3, charge -4, SMILES NC1=NC=NC2=C1N=CN2[C@@H]1O[C@H](COP(=O)([O-])OP(=O)([O-])OP(=O)([O-])[O-])[C@@H](O)[C@H]1O
- [4Fe-4S](2+) cluster (MNXM732007; chebi:33722), H4Fe4S4, charge 2, SMILES [H]S12[Fe]3S4([H])[Fe]1S1([H])[Fe+]2S3([H])[Fe+]41
- H2O (WATER; mnx:WATER), H2O, charge 0, SMILES [H]O[H]
- [4Fe-4S](1+) cluster (MNXM18980; chebi:33723), H4Fe4S4, charge 1, SMILES [H]S12[Fe]3S4([H])[Fe]1S1([H])[Fe]2S3([H])[Fe+]41
- ADP (MNXM40333; chebi:456216), C10H12N5O10P2, charge -3, SMILES NC1=NC=NC2=C1N=CN2[C@@H]1O[C@H](COP(=O)([O-])OP(=O)([O-])[O-])[C@@H](O)[C@H]1O
- FMNH(.) (MNXM731823; chebi:50528), C17H22N4O9P, charge 0, SMILES CC1=C(C)C=C2C(=C1)[N]C1=C(NC(=O)NC1=O)N2C[C@H](O)[C@H](O)[C@H](O)COP(=O)(O)O
- phosphate (MNXM9; chebi:43474), HO4P, charge -2, SMILES [H]OP(=O)([O-])[O-]
EC numbers: 5.6.1.k

The same reaction in each source database:
- ModelSEED rxn42080: 2 H2O + 2 ATP + Inactive-lactyl-Coa-dehydratases + Reduced-flavodoxins = 2 ADP + 2 Phosphate + 3 H+ + Flavodoxins-Semiquinones + Lact-Coa
